Relations of Homo sapiens LINC02519 in Comparative Toxicogenomics Database, through Pathway Commons

LINC02519 is affected by sodium arsenite [PMID 29301061].